uxaC to uxaA operon
Bacillus subtilis 168, SubtiWiki

Genes in order:
1. uxaC (BSU_12300): glucuronate isomerase (D-glucuronate, D-galacturonate)
2. yjmB (BSU_12310): unknown
3. yjmC (BSU_12320): unknown
4. yjmD (BSU_12330): galactitol-1-phosphate dehydrogenase
5. uxuA (BSU_12340): D-mannonate hydrolyase
6. yjmF (BSU_12350): unknown
7. exuT (BSU_12360): hexuronate transporter
8. exuR (BSU_12370): transcriptional repressor (LacI family)
9. uxaB (BSU_12380): tagaturonate reductase
10. uxaA (BSU_12390): altronate hydrolase

Repressed by: ccpA, exuR
Sigma factor: sigA
